EC 3.2.1.18: exo-alpha-sialidase (BRENDA) (part 7 of 21)
Reaction: colominic acid + H2O = sialic acid + lactose

Inhibitors (-):
- EDTA does not cause a significant decrease in activity; Bacteroides thetaiotaomicron [Park 2013]
- EDTA has no significant effect on the enzyme activity; Bifidobacterium bifidum [Ashida 2018]
- a 95% (v/v) ethanol extract of Corydalis turtschaninovii rhizome shows neuraminidase inhibitory activity (68% at 0.03 mg/ml); not inhibited by corydaline and tetrahydrocoptisine; Clostridium perfringens [Kim 2014]
- construction of homologous and heterologous dimers and trimers and trimers of inhibitors such as oseltamivir(R)-CH2-(R)oseltamivir, oseltamivir(R)-O-zanamivir, oseltamivir(R)-CH2-2-deoxy-2,3-dehydro-N-acetylneuraminic acid and calculation of molecular properties and ligand efficiency values; influenza A virus [Garcia-Sosa 2008]
- construction of octyl galactosides and octyl N-acetyl-lactosamines as trans-sialidase inhibitors, inhibitor screening of the beta-thiogalactopyranoside library, overview; Trypanosoma cruzi [Harrison 2011]
- design Influenza NA inhibitors that exhibit increased activity based on thiazolidine ring, evaluation of thiazolidine-4-carboxylic acid derivatives as Influenza neuraminidase inhibitors; influenza A virus [Liu 2011]
- design of a sialidase inhibitor selective against human NEU2, inhibitor docking using also the crystal structure of the enzyme, overview; Homo sapiens [Li 2011a]
- inhibitory activity of triazole-containing carbocycles related to oseltamivir against virus-like particles containing the influenza virus neuraminidase-1 activity, overview; influenza A virus [Mohan 2010]
- isoform Am0707is not inhibited by EDTA; Akkermansia muciniphila [Huang 2015]
- no inhibition by 4-acetamido-5-cyclopentanecarboxamido-2-fluoro benzoic acid of isoform NEU1 at 1 mM; no inhibition by 4-acetamido-5-cyclopentanecarboxamido-2-fluoro benzoic acid of NEU2 isoform at 1 mM; no inhibition by 4-acetamido-5-cyclopentanecarboxamido-2-fluoro benzoic acid of NEU3 isoform at 1 mM; no inhibition by 4-acetamido-5-cyclopentanecarboxamido-2-fluoro benzoic acid of NEU4 isoform at 1 mM; Homo sapiens [Magesh 2009]
- no inhibition by 5-amino sialic acid and sialic acid methyl ester; Patiria pectinifera [Iriyama 2000]
- no inhibition by EDTA; Erysipelothrix rhusiopathiae, Trichomonas vaginalis [Abrashev 2000]
- no inhibition by asteropine A; influenza A virus [Takada 2006]
- not inhibited by 4-[1-(methyl 6-deoxy-beta-D-galactopyranos-6-yl)-1H-1,2,3-triazol-4-yl]-butanoic acid and 4-[1-(beta-D-galactopyranosyl)-1H-1,2,3-triazol-4-yl]-bromobenzene; Trypanosoma cruzi [Carvalho 2010]
- not inhibited by EDTA; Clostridium perfringens [Li 2014]
- the motility of the organism is decreased in vivo in presence of 2,3-didehydroneuraminic acid and sialic acid containing compounds; Entamoeba histolytica [Nok 2003a]
- (1R/S)-1-[1-(beta-D-galactopyranosyl)-1H-1,2,3-triazol-4-yl]-propan-1-ol (13% inhibition at 1 mM); Trypanosoma cruzi [Carvalho 2010]
- (1R/S)-1-[1-(methyl 6-deoxy-beta-D-galactopyranos-6-yl)-1H-1,2,3-triazol-4-yl]-propan-1-ol (29% inhibition at 1 mM); Trypanosoma cruzi [Carvalho 2010]
- (1R/S,4R,5R)-4-acetamido-5-(1-ethylpropoxy)-3-(4-phenethyl-[1,2,3]triazol-1-yl)cyclohex-2-ene-1-carboxylic acid; influenza A virus [Mohan 2010]
- (1R/S,4R,5R)-4-acetamido-5-(1-ethylpropoxy)-3-[4-(1-hydroxy-1-methylethyl)[1,2,3]triazol-1-yl]cyclohex-2-ene-1-carboxylic acid; influenza A virus [Mohan 2010]
- (2R,3R,4S)-3-(acetylamino)-2-[(1S,2S)-3-(acetylamino)-1,2-dihydroxypropyl]-4-hydroxy-3,4-dihydro-2H-pyran-6-carboxylic acid; Homo sapiens [Magesh 2008]
- (2R,3R,4S)-3-(acetylamino)-2-[(1S,2S)-3-(benzoylamino)-1,2-dihydroxypropyl]-4-hydroxy-3,4-dihydro-2H-pyran-6-carboxylic acid; Homo sapiens [Magesh 2008]
- (2R,3R,4S)-3-(acetylamino)-2-[(1S,2S)-3-(butyrylamino)-1,2-dihydroxypropyl]-4-hydroxy-3,4-dihydro-2H-pyran-6-carboxylic acid; Homo sapiens [Magesh 2008]
- (2R,3R,4S)-3-(acetylamino)-2-[(1S,2S)-3-[(cyclopropylcarbonyl)amino]-1,2-dihydroxypropyl]-4-hydroxy-3,4-dihydro-2H-pyran-6-carboxylic acid; Homo sapiens [Magesh 2008]
- (2R,4S,5R)-5-[(1R,2R)-1-(acetylamino)-2-ethoxybut-3-en-1-yl]-4-[(1Z)-prop-1-en-1-yl]pyrrolidine-2-carboxylic acid; influenza A virus, influenza B virus [Krueger 2008]
- (2R,4S,5R)-5-[(1R,2R)-1-(acetylamino)-2-methoxybut-3-en-1-yl]-4-[(1Z)-prop-1-en-1-yl]pyrrolidine-2-carboxylic acid; influenza A virus, influenza B virus [Krueger 2008]
- (2R,4S,5R)-5-[(1R,2R)-1-(acetylamino)-2-methoxypent-4-en-1-yl]-4-[(1Z)-prop-1-en-1-yl]pyrrolidine-2-carboxylic acid; influenza A virus, influenza B virus [Krueger 2008]
- (2R,4S,5R)-5-[(1R,2S)-1-(acetylamino)-2-hydroxy-2-methylpentyl]-4-[(1Z)-prop-1-en-1-yl]pyrrolidine-2-carboxylic acid; influenza A virus, influenza B virus [Krueger 2008]
- (2R,4S,5R)-5-[(1R,2S)-1-(acetylamino)-2-methoxy-2-methylpentyl]-4-[(1Z)-prop-1-en-1-yl]pyrrolidine-2-carboxylic acid (i.e. A-315675); influenza A virus, influenza B virus [Krueger 2008]
- (2R,4S,5R)-5-[(1S,2S)-1-(acetylamino)-2-hydroxybut-3-en-1-yl]-4-[(1Z)-prop-1-en-1-yl]pyrrolidine-2-carboxylic acid; influenza A virus, influenza B virus [Krueger 2008]
- (2R,4S,5R)-5-[(1S,2S)-1-(acetylamino)-2-hydroxybutyl]-4-[(1Z)-prop-1-en-1-yl]pyrrolidine-2-carboxylic acid; influenza A virus, influenza B virus [Krueger 2008]
- (2R,4S,5R)-5-[(2S)-1-(acetylamino)-2-hydroxypent-4-en-1-yl]-4-[(1Z)-prop-1-en-1-yl]pyrrolidine-2-carboxylic acid; influenza A virus, influenza B virus [Krueger 2008]
- (2R,4S,5R)-5-[(2S)-1-(acetylamino)-2-hydroxypentyl]-4-[(1Z)-prop-1-en-1-yl]pyrrolidine-2-carboxylic acid; influenza A virus, influenza B virus [Krueger 2008]
- (2R/S)-1-[1-(beta-D-galactopyranosyl)-1H-1,2,3-triazol-4-yl]-propan-2-ol (14% inhibition at 1 mM); Trypanosoma cruzi [Carvalho 2010]
- (2R/S)-1-[1-(methyl 6-deoxy-beta-D-galactopyranos-6-yl)-1H-1,2,3-triazol-4-yl]-propan-2-ol (10% inhibition at 1 mM); Trypanosoma cruzi [Carvalho 2010]
- (3E)-3-(1,3-benzothiazol-2-yl)-4-(2,5-dimethylphenyl)but-3-enoate; Trypanosoma cruzi [Neres 2009]
- (3E)-3-(1,3-benzothiazol-2-yl)-4-(2-ethoxyphenyl)but-3-enoate; Trypanosoma cruzi [Neres 2009]
- (3E)-3-(1,3-benzothiazol-2-yl)-4-(3,4-dimethoxyphenyl)but-3-enoate; Trypanosoma cruzi [Neres 2009]
- (3E)-3-(1,3-benzothiazol-2-yl)-4-(3-fluorophenyl)but-3-enoate; Trypanosoma cruzi [Neres 2009]
- (3E)-3-(1,3-benzothiazol-2-yl)-4-[2-(propan-2-yloxy)phenyl]but-3-enoate; Trypanosoma cruzi [Neres 2009]
- (3E)-3-(1,3-benzothiazol-2-yl)-4-[2-methyl-5-(trifluoromethyl)phenyl]but-3-enoate; Trypanosoma cruzi [Neres 2009]
- (3R,4R,5R)-4-acetamido-3-(1-(diaminomethylamino)-3-hydroxypropan-2-yloxy)-5-((1S)-1,2,3-trihydroxypropyl)cyclohex-1-enecarboxylic acid (obtained by structure-based design using crystal structure PDB ID 2hty and in order to exploit experimentally identified potential benefits offered by the 150-cavity adjacent to the H5N1 neuramindase active site. Inhibitor shows low binding free energy); influenza A virus [Mitrasinovic 2009]
- (3R,4R,5R)-4-acetamido-5-((1S)-2-carboxy-1,2-dihydroxyethyl)-3-(1-(diaminomethylamino)-3-hydroxypropan-2-yloxy)cyclohex-1-enecarboxylic acid (obtained by structure-based design using crystal structure PDB ID 2hty and in order to exploit experimentally identified potential benefits offered by the 150-cavity adjacent to the H5N1 neuramindase active site. Inhibitor shows low binding free energy); influenza A virus [Mitrasinovic 2009]
- (3S,4R,5R)-4-acetamido-3-[4-((17alpha)-estra-1,3,5(10)-triene-3,17-dihydroxy-17-yl)[1,2,3]triazol-1-yl]-5-(1-ethylpropoxy)cyclohex-1-ene-1-carboxylic acid; influenza A virus [Mohan 2010]
- (3S,4R,5R)-4-acetamido-3-amino-5-(1-ethylpropoxy)cyclohex-1-ene-1-carboxylic acid; influenza A virus [Mohan 2010]
- (3S,4R,5R)-4-acetamido-5-(1-ethyl-propoxy)-3-[4-(1-hydroxypropyl)[1,2,3]triazol-1-yl]cyclohex-1-ene-1-carboxylic acid; influenza A virus [Mohan 2010]
- (3S,4R,5R)-4-acetamido-5-(1-ethylpropoxy)-3-(4-phenethyl-[1,2,3]triazol-1-yl)cyclohex-1-ene-1-carboxylic acid; influenza A virus [Mohan 2010]
- (3S,4R,5R)-4-acetamido-5-(1-ethylpropoxy)-3-[4-(1-hydroxy-1-methylethyl)[1,2,3]triazol-1-yl]cyclohex-1-ene-1-carboxylic acid; influenza A virus [Mohan 2010]
- (3S,4R,5R)-4-acetamido-5-(1-ethylpropoxy)-3-[4-(1-hydroxycyclohexyl)[1,2,3]triazol-1-yl]cyclohex-1-ene-1-carboxylic acid; influenza A virus [Mohan 2010]
- (3S,4R,5R)-4-acetamido-5-(1-ethylpropoxy)-3-[4-(1-hydroxycyclopentyl)[1,2,3]triazol-1-yl]cyclohex-1-ene-1-carboxylic acid; influenza A virus [Mohan 2010]
- (3S,4R,5R)-4-acetamido-5-(1-ethylpropoxy)-3-[4-(3-hydroxypropyl)[1,2,3]triazol-1-yl]cyclohex-1-ene-1-carboxylic acid; influenza A virus [Mohan 2010]
- (3S,4R,5R)-4-acetamido-5-(1-ethylpropoxy)-3-guanidinocyclohex-1-ene-1-carboxylic acid; influenza A virus [Mohan 2010]
- (4R)-2-(2-carboxyphenyl)-1,3-thiazolidine-4-carboxylic acid; influenza A virus [Liu 2011]
- (4R)-2-(2-carboxyphenyl)-3-(chloroacetyl)-1,3-thiazolidine-4-carboxylic acid; influenza A virus [Liu 2011]
- (4R)-2-(2-carboxyphenyl)-3-(phenylacetyl)-1,3-thiazolidine-4-carboxylic acid; influenza A virus [Liu 2011]
- (4R)-2-(2-carboxyphenyl)-3-glycyl-1,3-thiazolidine-4-carboxylic acid; influenza A virus [Liu 2011]
- (4R)-2-(2-hydroxy-3-methoxyphenyl)-1,3-thiazolidine-4-carboxylic acid; influenza A virus [Liu 2011]
- (4R)-2-(2-hydroxy-3-methoxyphenyl)-3-(phenylacetyl)-1,3-thiazolidine-4-carboxylic acid; influenza A virus [Liu 2011]
- (4R)-2-(2-hydroxyphenyl)-1,3-thiazolidine-4-carboxylic acid; influenza A virus [Liu 2011]
- (4R)-2-(2-hydroxyphenyl)-3-(phenylacetyl)-1,3-thiazolidine-4-carboxylic acid; influenza A virus [Liu 2011]
- (4R)-2-(2-nitrophenyl)-1,3-thiazolidine-4-carboxylic acid; influenza A virus [Liu 2011]
- (4R)-2-(2-nitrophenyl)-3-(phenylacetyl)-1,3-thiazolidine-4-carboxylic acid; influenza A virus [Liu 2011]
- (4R)-2-(4-cyanophenyl)-1,3-thiazolidine-4-carboxylic acid; influenza A virus [Liu 2011]
- (4R)-2-(4-cyanophenyl)-3-(phenylacetyl)-1,3-thiazolidine-4-carboxylic acid; influenza A virus [Liu 2011]
- (4R)-2-(4-cyanophenyl)-3-glycyl-1,3-thiazolidine-4-carboxylic acid; influenza A virus [Liu 2011]
- (4R)-2-(furan-2-yl)-1,3-thiazolidine-4-carboxylic acid; influenza A virus [Liu 2011]
- (4R)-2-(furan-2-yl)-3-(phenylacetyl)-1,3-thiazolidine-4-carboxylic acid; influenza A virus [Liu 2011]
- (4R)-2-(furan-2-yl)-3-glycyl-1,3-thiazolidine-4-carboxylic acid; influenza A virus [Liu 2011]
- (4R)-2-phenyl-1,3-thiazolidine-4-carboxylic acid; influenza A virus [Liu 2011]
- (4R)-2-phenyl-3-(phenylacetyl)-1,3-thiazolidine-4-carboxylic acid; influenza A virus [Liu 2011]
- (4R)-3-(chloroacetyl)-2-(2-hydroxy-3-methoxyphenyl)-1,3-thiazolidine-4-carboxylic acid; influenza A virus [Liu 2011]
- (4R)-3-(chloroacetyl)-2-(2-hydroxyphenyl)-1,3-thiazolidine-4-carboxylic acid; influenza A virus [Liu 2011]
- (4R)-3-(chloroacetyl)-2-(2-nitrophenyl)-1,3-thiazolidine-4-carboxylic acid; influenza A virus [Liu 2011]
- (4R)-3-(chloroacetyl)-2-(4-cyanophenyl)-1,3-thiazolidine-4-carboxylic acid; influenza A virus [Liu 2011]
- (4R)-3-(chloroacetyl)-2-(furan-2-yl)-1,3-thiazolidine-4-carboxylic acid; influenza A virus [Liu 2011]
- (4R)-3-(chloroacetyl)-2-phenyl-1,3-thiazolidine-4-carboxylic acid; influenza A virus [Liu 2011]
- (4R)-3-glycyl-2-(2-hydroxy-3-methoxyphenyl)-1,3-thiazolidine-4-carboxylic acid; influenza A virus [Liu 2011]
- (4R)-3-glycyl-2-(2-hydroxyphenyl)-1,3-thiazolidine-4-carboxylic acid; influenza A virus [Liu 2011]
- (4R)-3-glycyl-2-(2-nitrophenyl)-1,3-thiazolidine-4-carboxylic acid; influenza A virus [Liu 2011]
- (4R)-3-glycyl-2-phenyl-1,3-thiazolidine-4-carboxylic acid; influenza A virus [Liu 2011]
- (6aS,12aS)-6a,12a-dihydro-6H-[1,3]dioxolo[5,6][1]benzofuro[3,2-c]chromen-3-ol (noncompetitive); Clostridium perfringens [Ryu 2008]
- (6R)-5-amino-2,6-anhydro-3,5-dideoxy-6-[(1R,2R)-1,2,3-trihydroxypropyl]-L-threo-hex-2-enonic acid (competitive); Trypanosoma vivax [Buratai 2006]
- 1,3,6,7-tetrahydroxy-2-(3-methylbut-2-enyl)-8-(2-methylbut-3-en-2-yl)-9H-xanthen-9-one (competitive); Clostridium perfringens [Ryu 2009]
- 1,3,8-trihydroxy-6-methylanthracene-9,10-dione; Homo sapiens, Trypanosoma cruzi [Arioka 2010]
- 1,3-bis[1-[(beta-D-galactopyranosyl)]-1H-1,2,3-triazol-6-yl]-propane (8% inhibition at 1 mM); Trypanosoma cruzi [Carvalho 2010]
- 1,3-bis{1-[(methyl 6-deoxy-beta-D-galactopyranos-6-yl)]-1H-1,2,3-triazol-6-yl}-propane (16% inhibition at 1 mM); Trypanosoma cruzi [Carvalho 2010]
- 1,8-dihydroxyanthracene-9,10-dione; Homo sapiens, Trypanosoma cruzi [Arioka 2010]
- 1-(beta-D-galactopyranosyl)-1H-1,2,3-[triazol-4-yl]-methanol (11% inhibition at 1 mM); Trypanosoma cruzi [Carvalho 2010]
- 11,17-dihydroxy-3,20-dioxopregn-4-en-21-yl cyclopentanecarboxylate (identified by ensemble-based virtual screening); unidentified influenza virus [Cheng 2008]
- 2'-methoxy-isoliquiritigenin; unidentified influenza virus [Ryu 2010]
- 2'-methoxyisoliquiritigenin (noncompetitive inhibition); unidentified influenza virus [Ryu 2010]
- 2,3 didehydroneuraminic acid; Clostridium chauvoei [Useh 2006]
- 2,3-dehydro-2-deoxy-N-acetylneuraminic acid; Homo sapiens, Streptococcus pneumoniae [Gadhoum 2008, Parker 2009]
- 2,3-dehydro-2-deoxy-N-acetylneuraminic acid (33% inhibition at 1 mM); Trypanosoma cruzi [Carvalho 2010]
- 2,3-dehydro-2-deoxy-N-acetylneuraminic acid (competitive inhibitor; competitive inhibitor); Homo sapiens [Cross 2012]
- 2,3-dehydro-2-deoxy-N-acetylneuraminic acid (treatment of cultured human aortic smooth muscle cells induces significant up-regulation in smooth muscle cell proliferation in response to fetal bovine serum); Homo sapiens [Hinek 2008]
- 2,3-dehydro-2-deoxy-N-acetylneuraminic acid (weak inhibitor); unidentified influenza virus [Tu 2018]
- 2,3-dehydro-2-deoxy-N-glycolylneuraminic acid; Rattus norvegicus [Minami 2018]
- 2,3-dehydro-2-deoxysialic acid (70.2% inhibition at 0.1 mM); Patiria pectinifera [Iriyama 2000]
- 2,3-didehydro-2-deoxy-N-acetylneuraminic acid (i.e. DANA, specific, competitive neuraminidase inhibitor); Human respirovirus 1 [Wang 2001]
- 2,3-didehydro-N-acetylneuraminic acid; Streptococcus oralis [Byers 2000]
- 2,3-didehydroneuraminic acid; Entamoeba histolytica [Nok 2003a]
- 2,3-didehydroneuraminic acid (competitive); Clostridium chauvoei [Useh 2006]
- 2,4-diaminohexahydropyrimidine-5-carbonitrile (identified by ensemble-based virtual screening); unidentified influenza virus [Cheng 2008]
- 2,6-anhydro-3,5-dideoxy-5-glycolylamido-D-glycero-D-galactonon-2-enonic acid; Homo sapiens [Li 2011a]
- 2,6-anhydro-3-deoxy-D-glycero-D-galacto-non-2-enonic acid; Homo sapiens [Li 2011a]
- 2,6-anhydro-5-(2-azidoacetamido)-3,5-dideoxy-D-glycero-D-galacto-non-2-enonic acid; Homo sapiens [Li 2011a]
- 2,6-anhydro-9-azido-3,5,9-trideoxy-5-(2-hydroxyacetamido)-D-glycero-D-galacto-non-2-enonic acid; Clostridium perfringens, Homo sapiens, Salmonella enterica subsp. enterica serovar Typhimurium, Streptococcus pneumoniae, Vibrio cholerae [Khedri 2012]
- 2,6-anhydro-9-azido-5-(2-azidoacetamido)-3,5,9-trideoxy-D-glycero-D-galacto-non-2-enonic acid; Clostridium perfringens, Homo sapiens, Salmonella enterica subsp. enterica serovar Typhimurium, Streptococcus pneumoniae, Vibrio cholerae [Khedri 2012]
- 2-((E)-4'-hydroxyphenylidene)-4,6-dihydroxy-2,3-dihydrobenzofuran-3-one; influenza A virus, influenza B virus [Liu 2008]
- 2-((E)-4'-hydroxyphenylidene)-6-hydroxy-2,3-dihydrobenzofuran-3-one; influenza A virus, influenza B virus [Liu 2008]
- 2-(1,3-dioxo-1,3-dihydro-2H-isoindol-2-yl)-3-(4-hydroxy-3-nitrophenyl)propanoic acid (identified by ensemble-based virtual screening); unidentified influenza virus [Cheng 2008]
- 2-(3,4-dihydroxyphenyl)-3,5,7-trihydroxy-4H-chromen-4-one; Homo sapiens, Trypanosoma cruzi [Arioka 2010]
- 2-(3,4-dihydroxyphenyl)-4H-chromene-3,5,7-triol; Homo sapiens, Trypanosoma cruzi [Arioka 2010]
- 2-([4,5-dimethyl-3-(propoxycarbonyl)thiophen-2-yl]carbamoyl)cyclohexanecarboxylate; Trypanosoma cruzi [Neres 2009]
- 2-(cyclohexylamino)ethanesulfonic acid; Clostridium perfringens [Lee 2017]
- 2-(E-4'-hydroxyphenylidene)-4,6-dihydroxy-2,3-dihydrobenzo-furan-3-one; influenza A virus [Mercader 2010]
- 2-(E-4'-hydroxyphenylidene)-6-hydroxy-2,3-dihydrobenzofuran-3-one; influenza A virus [Mercader 2010]
- 2-(E-benzylidene)-6-hydroxy-2,3-dihydrobenzofuran-3-one; influenza A virus [Mercader 2010]
- 2-[1-(beta-D-galactopyranosyl)-1H-1,2,3-triazol-4-yl]-aniline (30% inhibition at 1 mM); Trypanosoma cruzi [Carvalho 2010]
- 2-[1-(beta-D-galactopyranosyl)-1H-1,2,3-triazol-4-yl]-bromobenzene (33% inhibition at 1 mM); Trypanosoma cruzi [Carvalho 2010]
- 2-[1-(beta-D-galactopyranosyl)-1H-1,2,3-triazol-4-yl]-N-phthalimidylmethane (25% inhibition at 1 mM); Trypanosoma cruzi [Carvalho 2010]
- 2-[1-(beta-D-galactopyranosyl)-1H-1,2,3-triazol-4-yl]-phenylethane (16% inhibition at 1 mM); Trypanosoma cruzi [Carvalho 2010]
- 2-[1-(beta-D-galactopyranosyl)-1H-1,2,3-triazol-4-yl]-pyridine (13% inhibition at 1 mM); Trypanosoma cruzi [Carvalho 2010]
- 2-[1-(beta-D-galactopyranosyl)-1H-1,2,3-triazol-4-yl]-trifluoromethylbenzene (14% inhibition at 1 mM); Trypanosoma cruzi [Carvalho 2010]
- 2-[1-(methyl 6-deoxy-beta-D-galactopyranos-6-yl)-1H-1,2,3-triazol-4-yl]-aniline (24% inhibition at 1 mM); Trypanosoma cruzi [Carvalho 2010]
- 2-[1-(methyl 6-deoxy-beta-D-galactopyranos-6-yl)-1H-1,2,3-triazol-4-yl]-bromobenzene (29% inhibition at 1 mM); Trypanosoma cruzi [Carvalho 2010]
- 2-[1-(methyl 6-deoxy-beta-D-galactopyranos-6-yl)-1H-1,2,3-triazol-4-yl]-pyridine (14% inhibition at 1 mM); Trypanosoma cruzi [Carvalho 2010]
- 2-[1-(methyl 6-deoxy-beta-D-galactopyranos-6-yl)-1H-1,2,3-triazol-4-yl]-trifluoromethylbenzene (11% inhibition at 1 mM); Trypanosoma cruzi [Carvalho 2010]
- 2-deoxy-2,3 didehydro-N-acetyl-neuraminic acid; Trypanosoma vivax [Buratai 2006]
- 2-deoxy-2,3-dehydro-N-acetyl neuraminic acid; Streptococcus pneumoniae [Xu 2008]
- 2-deoxy-2,3-dehydro-N-acetyl neuraminic acid (competitive inhibition); Bacteroides thetaiotaomicron [Park 2013]
- 2-deoxy-2,3-dehydro-N-acetyl-D-neuraminic acid; Streptococcus pneumoniae, Homo sapiens, Trypanosoma cruzi, Mumps orthorubulavirus [Hsiao 2009, Arioka 2010, Santos-Lopez 2009]
- 2-deoxy-2,3-dehydro-N-acetylneuraminic acid; Homo sapiens, influenza A virus, Paenarthrobacter ureafaciens, Clostridium perfringens, Salmonella enterica subsp. enterica serovar Typhimurium, Streptococcus pneumoniae, Vibrio cholerae [Magesh 2008, Garcia-Sosa 2008, Magesh 2009, Tanaka 2010, Albohy 2010, von Grafenstein 2015, Khedri 2012]
- 2-deoxy-2,3-dehydro-N-acetylneuraminic acid (inhibition occurs in the micromolar range); influenza A virus, Paenarthrobacter ureafaciens, Streptococcus pneumoniae, Vibrio cholerae serotype O1 [Nishikawa 2012]
- 2-deoxy-2,3-didehydro-D-glycero-D-galacto-2-nonulopyranosonic acid; Sphingobacterium multivorum [Terada 1997]
- 2-deoxy-2,3-didehydro-D-N-acetylneuraminic acid; Rattus norvegicus [Minami 2018]
- 2-deoxy-2,3-didehydro-D-N-acetylneuraminic acid (induces morphological changes, showing megakaryocytic differentiation of K-562 cells, with expression of CD41b surface antigen); Homo sapiens [Jin 2008]
- 2-Deoxy-2,3-didehydro-N-acetylneuraminic acid; Actinomyces viscosus, Asterias rubens, Homo sapiens, unidentified influenza virus, Bacteroides fragilis, Triatoma infestans, Salmonella enterica subsp. enterica serovar Typhimurium str. LT2, Trypanosoma brucei, Avian orthoavulavirus 1, Sus scrofa, Rattus norvegicus, Cricetulus griseus, Trypanosoma rangeli [Teufel 1989, Schauer 1989, Arora 1986, Michalski 1986, von Nicolai 1983, Waters 1994, Amino 1998, Hoyer 1991, Engstler 1992, Sastre 1991, Kobayashi 2000, Miyagi 1993, Warner 1993, Bueren-Calabuig 2014]
- 2-Deoxy-2,3-didehydro-N-acetylneuraminic acid (i.e. NeuAc2,3en, competitive); Trypanosoma evansi [Nok 2003b]
- 3,5,7-trihydroxy-2-(3,4,5-trihydroxyphenyl)-4H-chromen-4-one; Homo sapiens, Trypanosoma cruzi [Arioka 2010]
- 3,5,7-trihydroxy-2-(4-hydroxyphenyl)-4H-chromen-4-one; Homo sapiens, Trypanosoma cruzi [Arioka 2010]
- 3-(2-amino-1-hydroxyethyl)-4-[(methylsulfonyl)amino]benzoic acid (1 mM, 17% inhibition); Trypanosoma cruzi [Neres 2007]
- 3-(acetylamino)-4-morpholin-4-ylbenzoic acid; Trypanosoma cruzi [Neres 2007]
- 3-[(aminoacetyl)amino]-4-(benzylthio)benzoic acid; Trypanosoma cruzi [Neres 2007]
- 3-[(diaminomethylene)amino]-4-[(methylamino)carbonyl]benzoic acid; Trypanosoma cruzi [Neres 2007]
- 3-[(diaminomethylene)amino]-4-[(methylsulfinyl)amino]benzoic acid (1 mM, 29% inhibition); Trypanosoma cruzi [Neres 2007]
- 3-[(diaminomethylene)amino]-4-[(phenylacetyl)amino]benzoic acid (1 mM, 54% inhibition); Trypanosoma cruzi [Neres 2007]
- 3-[(diaminomethylene)amino]-5-(hydroxymethyl)-4-[(methylsulfonyl)amino]benzoic acid (1 mM, 11% inhibition); Trypanosoma cruzi [Neres 2007]
- 3-[(diaminomethylene)amino]-5-[(E)-(hydroxyimino)methyl]-4-[(methylsulfonyl)amino]benzoic acid (1 mM, 46% inhibition); Trypanosoma cruzi [Neres 2007]
- 3-[(diaminomethylene)amino]-5-[(E)-(hydroxyimino)methyl]benzoic acid (1 mM, 35% inhibition); Trypanosoma cruzi [Neres 2007]
- 3-[1-(beta-D-galactopyranosyl)-1H-1,2,3-triazol-4-yl]-propan-1-ol (27% inhibition at 1 mM); Trypanosoma cruzi [Carvalho 2010]
- 3-[1-(beta-D-galactopyranosyl)-1H-1,2,3-triazol-4-yl]-pyridine (15% inhibition at 1 mM); Trypanosoma cruzi [Carvalho 2010]
- 3-[1-(beta-D-galactopyranosyl)-1H-1,2,3-triazol-4-yl]-trifluoromethylbenzene (31% inhibition at 1 mM); Trypanosoma cruzi [Carvalho 2010]
- 3-[1-(methyl 6-deoxy-beta-D-galactopyranos-6-yl)-1H-1,2,3-triazol-4-yl]-propan-1-ol (24% inhibition at 1 mM); Trypanosoma cruzi [Carvalho 2010]
- 3-[1-(methyl 6-deoxy-beta-D-galactopyranos-6-yl)-1H-1,2,3-triazol-4-yl]-pyridine (20% inhibition at 1 mM); Trypanosoma cruzi [Carvalho 2010]
- 3-[1-(methyl 6-deoxy-beta-D-galactopyranos-6-yl)-1H-1,2,3-triazol-4-yl]-trifluoromethylbenzene (3% inhibition at 1 mM); Trypanosoma cruzi [Carvalho 2010]
- 3-amino-4-(benzylthio)benzoic acid; Trypanosoma cruzi [Neres 2007]
- 3-amino-4-(pyridin-3-ylamino)benzoic acid; Trypanosoma cruzi [Neres 2007]
- 3-amino-4-[(phenylacetyl)amino]benzoic acid; Trypanosoma cruzi [Neres 2007]
- 3-hydroxy-4-[(E)-naphthalen-1-yldiazenyl]naphthalene-2,7-disulfonic acid (identified by ensemble-based virtual screening); unidentified influenza virus [Cheng 2008]

References:
[Teufel 1989] Teufel, M.; Roggentin, P.; Schauer, R. Properties of sialidase isolated from Actinomyces viscosus DSM 43798 (1989), Biol. Chem. Hoppe-Seyler, 370, 435-443.
[Schauer 1989] Schauer, R.; Wember, M. Isolation and characterization of a sialidase from the starfish Asterias rubens (1989), Biol. Chem. Hoppe-Seyler, 370, 183-190.
[Arora 1986] Arora, D.J.S.; Gabriel, L.F. Characterization of influenza virus neuraminidase with haemagglutinin activity and its comparison with that of viral neuraminidase (1986), Biochim. Biophys. Acta, 884, 73-83.
[Michalski 1986] Michalski, J.C.; Corfield, A.P.; Schauer, R. Properties of human liver lysosomal sialidase (1986), Biol. Chem. Hoppe-Seyler, 367, 715-722.
[von Nicolai 1983] von Nicolai, H.; Hammann, R.; Werner, H.; Zilliken, F. Isolation and characterization of sialidase from Bacteroides fragilis (1983), FEMS Microbiol. Lett., 17, 217-220.
[Waters 1994] Waters, P.J.; Corfield, A.P.; Eisenthal, R.; Pennok, C.A. Freeze-stable sialidase activity in human leucocytes: substrate specificity, inhibitor susceptibility, detergent requirements and subcellular localization (1994), Biochem. J., 301, 777-784.
[Terada 1997] Terada, T.; Kitajima, K.; Inoue, S.; Wilson, J.C.; Norton, A.K.; Kong, D.C.M.; Thomson, R.J.; von Itzstein, M.; Inoue, Y. Catalysis by a new sialidase, deaminoneuraminic acid residue-cleaving enzyme (KDNase Sm), initially forms a less stable alpha-anomer of 3-deoxy-D-glycero-D-galacto-nonulosonic acid and is strongly inhibited by the transition state analogue, 2-deoxy-2,3-didehydro-D-glycero-D-galacto-2-nonulopyranosonic acid, but not by 2-deoxy-2,3-didehydro-N-acetylneuraminic acid (1997), J. Biol. Chem., 272, 5452-5456.
[Amino 1998] Amino, R.; Porto, R.M.; Chammas, R.; Egami, M.I.; Schenkman, S. Identification and characterization of a sialidase released by the salivary gland of the hematophagous insect Triatoma infestans (1998), J. Biol. Chem., 273, 24575-24582.
[Hoyer 1991] Hoyer, L.L.; Roggentin, P.; Schauer, R.; Vimr, E.R. Purification and properties of cloned Salmonella typhimurium LT2 sialidase with virus-typical kinetic preference for sialyl alpha2-3 linkages (1991), J. Biochem., 110, 462-467.
[Engstler 1992] Engstler, M.; Reuter, G.; Schauer, R. Purification and characterization of a novel sialidase found in procyclic culture forms of Trypanosoma brucei (1992), Mol. Biochem. Parasitol., 54, 21-30.
[Sastre 1991] Sastre, A.G.; Cobaleda, C.; Cabezas, J.A.; Villar, E. On the inhibition mechanism of the sialidase activity from newcastle disease virus (1991), Biol. Chem. Hoppe-Seyler, 372, 923-927.
[Kobayashi 2000] Kobayashi, T.; Ito, M.; Ikeda, K.; Tannaka, K.; Saito, M. Purification and characterization of a membrane-bound sialidase from pig liver (2000), J. Biochem., 127, 569-575.
[Byers 2000] Byers, H.L.; Tarelli, E.; Homer, K.A.; Beighton, D. Isolation and characterisation of sialidase from strain of Streptococcus oralis (2000), J. Med. Microbiol., 49, 235-244.
[Miyagi 1993] Miyagi, T.; Hata, K.; Hasegawa, A.; Aoyagi, T. Differential effect of various inhibitors on four types of rat sialidase (1993), Glycoconj. J., 10, 45-49.
[Warner 1993] Warner, T.G.; Chang, J.; Ferrari, J.; Harris, R.; McNerney, T.; Bennett, G.; Burnier, J.; Sliwkowski, M.B. Isolation and properties of a soluble sialidase from the culture fluid of chinese hamster ovary cells (1993), Glycobiology, 3, 455-463.
[Iriyama 2000] Iriyama, N.; Takeuchi, N.; Shiraishi, T.; Izumi, K.; Sawada, M.T.; Takahashi, N.; Furuhata, K.; Ogura, H.; Uda, Y. Enzymatic properties of sialidase from the ovary of the starfish, Asterina pectinifera (2000), Comp. Biochem. Physiol. B, 126, 561-569.
[Abrashev 2000] Abrashev, I.; Dulguerova, G. Neuraminidases (sialidases) from bacterial origin (2000), Exp. Pathol. Parasitol., 4, 35-40.
[Wang 2001] Wang, Z.M.; Tong, L.L.; Grant, D.; Cihlar, T. Expression and characterization of soluble human parainfluenza virus type 1 hemagglutinin-neuraminidase glycoprotein (2001), J. Virol. Methods, 98, 53-61.
[Nok 2003a] Nok, A.J.; Rivera, W. Characterization of sialidase from Entamoaeba hystolitica and possible pathogenic role in amebiasis (2003), Parasitol. Res., 89, 302-307.
[Nok 2003b] Nok, A.J.; Nzelibe, H.C.; Yako, S.K. Trypanosoma evansi sialidase: surface localization, properties and hydrolysis of ghost red blood cells and brain cells-implications in trypanosomiasis (2003), Z. Naturforsch. C, 58, 594-601.
[Buratai 2006] Buratai, L.B.; Nok, A.J.; Ibrahim, S.; Umar, I.A.; Esievo, K.A. Characterization of sialidase from bloodstream forms of Trypanosoma vivax (2006), Cell Biochem. Funct., 24, 71-77.
[Neres 2007] Neres, J.; Bonnet, P.; Edwards, P.N.; Kotian, P.L.; Buschiazzo, A.; Alzari, P.M.; Bryce, R.A.; Douglas, K.T. Benzoic acid and pyridine derivatives as inhibitors of Trypanosoma cruzi trans-sialidase (2007), Bioorg. Med. Chem., 15, 2106-2119.
[Magesh 2008] Magesh, S.; Moriya, S.; Suzuki, T.; Miyagi, T.; Ishida, H.; Kiso, M. Design, synthesis, and biological evaluation of human sialidase inhibitors. Part 1: selective inhibitors of lysosomal sialidase (NEU1) (2008), Bioorg. Med. Chem. Lett., 18, 532-537.
[Useh 2006] Useh, N.M.; Ajanusi, J.O.; Esievo, K.A.; Nok, A.J. Characterization of a sialidase (neuraminidase) isolated from Clostridium chauvoei (Jakari strain) (2006), Cell Biochem. Funct., 24, 347-352.
[Takada 2006] Takada, K.; Hamada, T.; Hirota, H.; Nakao, Y.; Matsunaga, S.; van Soest, R.W.; Fusetani, N. Asteropine A, a sialidase-inhibiting conotoxin-like peptide from the marine sponge Asteropus simplex (2006), Chem. Biol., 13, 569-574.
[Xu 2008] Xu, G.; Li, X.; Andrew, P.W.; Taylor, G.L. Structure of the catalytic domain of Streptococcus pneumoniae sialidase NanA (2008), Acta Crystallogr. Sect. F, 64, 772-775.
[Hinek 2008] Hinek, A.; Bodnaruk, T.D.; Bunda, S.; Wang, Y.; Liu, K. Neuraminidase-1, a subunit of the cell surface elastin receptor, desialylates and functionally inactivates adjacent receptors interacting with the mitogenic growth factors PDGF-BB and IGF-2 (2008), Am. J. Pathol., 173, 1042-1056.
[Jin 2008] Jin, U.H.; Ha, K.T.; Kim, K.W.; Chang, Y.C.; Lee, Y.C.; Ko, J.H.; Kim, C.H. Membrane type sialidase inhibits the megakaryocytic differentiation of human leukemia K562 cells (2008), Biochim. Biophys. Acta, 1780, 757-763.
[Krueger 2008] Krueger, A.C.; Xu, Y.; Kati, W.M.; Kempf, D.J.; Maring, C.J.; McDaniel, K.F.; Molla, A.; Montgomery, D.; Kohlbrenner, W.E. Synthesis of potent pyrrolidine influenza neuraminidase inhibitors (2008), Bioorg. Med. Chem. Lett., 18, 1692-1695.
[Ryu 2008] Ryu, Y.B.; Curtis-Long, M.J.; Kim, J.H.; Jeong, S.H.; Yang, M.S.; Lee, K.W.; Lee, W.S.; Park, K.H. Pterocarpans and flavanones from Sophora flavescens displaying potent neuraminidase inhibition (2008), Bioorg. Med. Chem. Lett., 18, 6046-6049.
[Neres 2009] Neres, J.; Brewer, M.L.; Ratier, L.; Botti, H.; Buschiazzo, A.; Edwards, P.N.; Mortenson, P.N.; Charlton, M.H.; Alzari, P.M.; Frasch, A.C.; Bryce, R.A.; Douglas, K.T. Discovery of novel inhibitors of Trypanosoma cruzi trans-sialidase from in silico screening (2009), Bioorg. Med. Chem. Lett., 19, 589-596.
[Liu 2008] Liu, A.L.; Wang, H.D.; Lee, S.M.; Wang, Y.T.; Du, G.H. Structure-activity relationship of flavonoids as influenza virus neuraminidase inhibitors and their in vitro anti-viral activities (2008), Bioorg. Med. Chem., 16, 7141-7147.
[Ryu 2009] Ryu, Y.B.; Curtis-Long, M.J.; Lee, J.W.; Kim, J.H.; Kim, J.Y.; Kang, K.Y.; Lee, W.S.; Park, K.H. Characteristic of neuraminidase inhibitory xanthones from Cudrania tricuspidata (2009), Bioorg. Med. Chem., 17, 2744-2750.
[Mitrasinovic 2009] Mitrasinovic, P.M. On the structure-based design of novel inhibitors of H5N1 influenza A virus neuraminidase (NA) (2009), Biophys. Chem., 140, 35-38.
[Garcia-Sosa 2008] Garcia-Sosa, A.T.; Sild, S.; Maran, U. Design of multi-binding-site inhibitors, ligand efficiency, and consensus screening of avian influenza H5N1 wild-type neuraminidase and of the oseltamivir-resistant H274Y variant (2008), J. Chem. Inf. Model., 48, 2074-2080.
[Cheng 2008] Cheng, L.S.; Amaro, R.E.; Xu, D.; Li, W.W.; Arzberger, P.W.; McCammon, J.A. Ensemble-based virtual screening reveals potential novel antiviral compounds for avian influenza neuraminidase (2008), J. Med. Chem., 51, 3878-3894.
[Gadhoum 2008] Gadhoum, S.Z.; Sackstein, R. CD15 expression in human myeloid cell differentiation is regulated by sialidase activity (2008), Nat. Chem. Biol., 4, 751-757.
[Hsiao 2009] Hsiao, Y.S.; Parker, D.; Ratner, A.J.; Prince, A.; Tong, L. Crystal structures of respiratory pathogen neuraminidases (2009), Biochem. Biophys. Res. Commun., 380, 467-471.
[Ryu 2010] Ryu, Y.B.; Kim, J.H.; Park, S.J.; Chang, J.S.; Rho, M.C.; Bae, K.H.; Park, K.H.; Lee, W.S. Inhibition of neuraminidase activity by polyphenol compounds isolated from the roots of Glycyrrhiza uralensis (2010), Bioorg. Med. Chem. Lett., 20, 971-974.
[Magesh 2009] Magesh, S.; Savita, V.; Moriya, S.; Suzuki, T.; Miyagi, T.; Ishida, H.; Kiso, M. Human sialidase inhibitors: design, synthesis, and biological evaluation of 4-acetamido-5-acylamido-2-fluoro benzoic acids (2009), Bioorg. Med. Chem., 17, 4595-4603.
[Arioka 2010] Arioka, S.; Sakagami, M.; Uematsu, R.; Yamaguchi, H.; Togame, H.; Takemoto, H.; Hinou, H.; Nishimura, S. Potent inhibitor scaffold against Trypanosoma cruzi trans-sialidase (2010), Bioorg. Med. Chem., 18, 1633-1640.
[Carvalho 2010] Carvalho, I.; Andrade, P.; Campo, V.L.; Guedes, P.M.; Sesti-Costa, R.; Silva, J.S.; Schenkman, S.; Dedola, S.; Hill, L.; Rejzek, M.; Nepogodiev, S.A.; Field, R.A. Click chemistry synthesis of a library of 1,2,3-triazole-substituted galactose derivatives and their evaluation against Trypanosoma cruzi and its cell surface trans-sialidase (2010), Bioorg. Med. Chem., 18, 2412-2427.
[Santos-Lopez 2009] Santos-Lopez, G.; Scior, T.; Borraz-Argueello, M.d.e.l..T.; Vallejo-Ruiz, V.; Herrera-Camacho, I.; Tapia-Ramirez, J.; Reyes-Leyva, J. Structure-function analysis of two variants of mumps virus hemagglutinin-neuraminidase protein (2009), Braz. J. Infect. Dis., 13, 24-34.
[Mercader 2010] Mercader, A.G.; Pomilio, A.B. QSAR study of flavonoids and biflavonoids as influenza H1N1 virus neuraminidase inhibitors (2010), Eur. J. Med. Chem., 45, 1724-1730.
[Parker 2009] Parker, D.; Soong, G.; Planet, P.; Brower, J.; Ratner, A.J.; Prince, A. The NanA neuraminidase of Streptococcus pneumoniae is involved in biofilm formation (2009), Infect. Immun., 77, 3722-3730.
[Tanaka 2010] Tanaka, M.; Sun, B.; Tezuka, K.; Fujisawa, J.; Tanaka, Y.; Hoshino, H.; Miwa, M. Neuraminidase enhances the initial steps of human T-cell leukemia virus type 1 replication (2010), Microbes Infect., 12, 119-125.
[Liu 2011] Liu, Y.; Jing, F.; Xu, Y.; Xie, Y.; Shi, F.; Fang, H.; Li, M.; Xu, W. Design, synthesis and biological activity of thiazolidine-4-carboxylic acid derivatives as novel influenza neuraminidase inhibitors (2011), Bioorg. Med. Chem., 19, 2342-2348.
[Albohy 2010] Albohy, A.; Li, M.D.; Zheng, R.B.; Zou, C.; Cairo, C.W. Insight into substrate recognition and catalysis by the human neuraminidase 3 (NEU3) through molecular modeling and site-directed mutagenesis (2010), Glycobiology, 20, 1127-1138.
[Mohan 2010] Mohan, S.; McAtamney, S.; Haselhorst, T.; von Itzstein, M.; Pinto, B.M. Carbocycles related to oseltamivir as influenza virus group-1-specific neuraminidase inhibitors. Binding to N1 enzymes in the context of virus-like particles (2010), J. Med. Chem., 53, 7377-7391.
[Li 2011a] Li, Y.; Cao, H.; Yu, H.; Chen, Y.; Lau, K.; Qu, J.; Thon, V.; Sugiarto, G.; Chen, X. Identifying selective inhibitors against the human cytosolic sialidase NEU2 by substrate specificity studies (2011), Mol. Biosyst., 7, 1060-1072.
[Harrison 2011] Harrison, J.A.; Kartha, K.P.; Fournier, E.J.; Lowary, T.L.; Malet, C.; Nilsson, U.J.; Hindsgaul, O.; Schenkman, S.; Naismith, J.H.; Field, R.A. Probing the acceptor substrate binding site of Trypanosoma cruzi trans-sialidase with systematically modified substrates and glycoside libraries (2011), Org. Biomol. Chem., 9, 1653-1660.
[Li 2014] Li, J.; McClane, B.A. The sialidases of Clostridium perfringens type D strain CN3718 differ in their properties and sensitivities to inhibitors (2014), Appl. Environ. Microbiol., 80, 1701-1709.
[Park 2013] Park, K.H.; Kim, M.G.; Ahn, H.J.; Lee, D.H.; Kim, J.H.; Kim, Y.W.; Woo, E.J. Structural and biochemical characterization of the broad substrate specificity of Bacteroides thetaiotaomicron commensal sialidase (2013), Biochim. Biophys. Acta, 1834, 1510-1519.
[Kim 2014] Kim, J.H.; Ryu, Y.B.; Lee, W.S.; Kim, Y.H. Neuraminidase inhibitory activities of quaternary isoquinoline alkaloids from Corydalis turtschaninovii rhizome (2014), Bioorg. Med. Chem., 22, 6047-6052.
[Cross 2012] Cross, A.S.; Hyun, S.W.; Miranda-Ribera, A.; Feng, C.; Liu, A.; Nguyen, C.; Zhang, L.; Luzina, I.G.; Atamas, S.P.; Twaddell, W.S.; Guang, W.; Lillehoj, E.P.; Puche, A.C.; Huang, W.; Wang, L.X.; Passaniti, A.; Goldblum, S.E. NEU1 and NEU3 sialidase activity expressed in human lung microvascular endothelia: NEU1 restrains endothelial cell migration, whereas NEU3 does not (2012), J. Biol. Chem., 287, 15966-15980.
[von Grafenstein 2015] von Grafenstein, S.; Wallnoefer, H.G.; Kirchmair, J.; Fuchs, J.E.; Huber, R.G.; Schmidtke, M.; Sauerbrei, A.; Rollinger, J.M.; Liedl, K.R. Interface dynamics explain assembly dependency of influenza neuraminidase catalytic activity (2015), J. Biomol. Struct. Dyn., 33, 104-120.
[Bueren-Calabuig 2014] Bueren-Calabuig, J.A.; Pierdominici-Sottile, G.; Roitberg, A.E. Unraveling the differences of the hydrolytic activity of Trypanosoma cruzi trans-sialidase and Trypanosoma rangeli sialidase: a quantum mechanics-molecular mechanics modeling study (2014), J. Phys. Chem. B, 118, 5807-5816.
[Khedri 2012] Khedri, Z.; Li, Y.; Cao, H.; Qu, J.; Yu, H.; Muthana, M.M.; Chen, X. Synthesis of selective inhibitors against V. cholerae sialidase and human cytosolic sialidase NEU2 (2012), Org. Biomol. Chem., 10, 6112-6120.
[Nishikawa 2012] Nishikawa, T.; Shimizu, K.; Tanaka, T.; Kuroda, K.; Takayama, T.; Yamamoto, T.; Hanada, N.; Hamada, Y. Bacterial neuraminidase rescues influenza virus replication from inhibition by a neuraminidase inhibitor (2012), PLoS ONE, 7, e45371.
[Tu 2018] Tu, V.; Abed, Y.; Fage, C.; Baz, M.; Boivin, G. Impact of R152K and R368K neuraminidase catalytic substitutions on in vitro properties and virulence of recombinant A(H1N1)pdm09 viruses (2018), Antiviral Res., 154, 110-115 .
[Lee 2017] Lee, Y.; Youn, H.S.; Lee, J.G.; An, J.Y.; Park, K.R.; Kang, J.Y.; Ryu, Y.B.; Jin, M.S.; Park, K.H.; Eom, S.H. Crystal structure of the catalytic domain of Clostridium perfringens neuraminidase in complex with a non-carbohydrate-based inhibitor, 2-(cyclohexylamino)ethanesulfonic acid (2017), Biochem. Biophys. Res. Commun., 486, 470-475 .
[Ashida 2018] Ashida, H.; Tanigawa, K.; Kiyohara, M.; Katoh, T.; Katayama, T.; Yamamoto, K. Bifunctional properties and characterization of a novel sialidase with esterase activity from Bifidobacterium bifidum (2018), Biosci. Biotechnol. Biochem., 82, 2030-2039 .
[Huang 2015] Huang, K.; Wang, M.M.; Kulinich, A.; Yao, H.L.; Ma, H.Y.; Martinez, J.E.; Duan, X.C.; Chen, H.; Cai, Z.P.; Flitsch, S.L.; Liu, L.; Voglmeir, J. Biochemical characterisation of the neuraminidase pool of the human gut symbiont Akkermansia muciniphila (2015), Carbohydr. Res., 415, 60-65 .
[Minami 2018] Minami, A.; Ishii, A.; Shimba, S.; Kano, T.; Fujioka, E.; Sai, S.; Oshio, N.; Ishibashi, S.; Takahashi, T.; Kurebayashi, Y.; Kanazawa, H.; Yuki, N.; Otsubo, T.; Ikeda, K.; Suzuki, T. Down-regulation of glutamate release from hippocampal neurons by sialidase (2018), J. Biochem., 163, 273-280 .